Candidate Homo sapiens genes, from OCR of the figure and alias matching: NFKB1, ATP8A2, CAMK2G, CAMK4, CAMK1, CAMK1D, CAMK1G, CAMK2A, CAMK2B, CAMK2D, PIEZO1, ACTA1, ACTA2, ACTB, ACTC1, ACTG1, ACTG2, AKT1, RAC1, RAC2, RAC3, RHOG, TLR4

Caption: Piezo1's effects in the inflammatory process in different systems. Once pathogens invade epithelia, Piezo1 senses the membrane ruffle and induces Ca2+ influx to activate immune gene expression, the NF‐kB signaling pathway, and the secretion of ATP to further induce inflammation. Once the foreign antigens pass through epithelial cells, Piezo1 participates in the initiation of the immune response. In the innate immunity system, Piezo1 is associated with antigen presentation and the activation of innate immune cells, such as ILC3, dendritic cells, and macrophages by cytoskeleton remodeling, cell activation, and inflammatory cytokine release. In the adaptive immunity response, Piezo1 participates in the activation of both T cells and B cells and helps T‐cell differentiation. Furthermore, Piezo1 induces leukocyte migration, angiogenesis due to hemodynamic change, and lymph changes to confirm and even spread effective inflammation
Paper: Role of mechanosensitive channel Piezo1 protein in intestinal inflammation regulation: A potential target. Qinlei Jiang, et al. FASEB J. 2024 Oct 19;38(20). PMC11580726, F2
Pathway figure: Piezo1's effects in the inflammatory process in different systems
